One subsystem of OptFlux repository model AraGEM, a genome-scale metabolic model of Arabidopsis thaliana: 9 reactions and 8 genes.

- D-Ribulose 5-phosphate -> 3,4-Dihydroxy-2-butanone 4-phosphate + Formate in the cytosol. riboflavin biosynthesis protein, putative (EC 3.5.4.25), encoded by RIBA2 [AT2G22450] or RIBA3 [AT5G59750].
- 5-Amino-6-(1-D-ribitylamino)uracil + 3,4-Dihydroxy-2-butanone 4-phosphate -> 6,7-Dimethyl-8-(1-D-ribityl)lumazine + 2 H2O_c + Orthophosphate_c in the cytosol. 6,7-Dimethyl-8-(1-D-ribityl)lumazine:6,7-dimethyl-8-(1-D-ribityl), encoded by COS1 [AT2G44050].
- 2 6,7-Dimethyl-8-(1-D-ribityl)lumazine -> Riboflavin_c + 5-Amino-6-(1-D-ribitylamino)uracil in the cytosol. lumazine-binding family protein (EC 2.5.1.9), encoded by AT2G20690.
- ATP_c + Riboflavin_c -> ADP_c + FMN in the cytosol. riboflavin kinase/FAD synthetase family protein (EC 2.7.1.26), encoded by FMN/FHY [AT4G21470].
- FMN + H2O_c -> Riboflavin_c + Orthophosphate_c in the cytosol. purple acid phosphatase, putative (EC 3.1.3.2), encoded by PAP3 [AT1G14700].
- GTP_c + 3 H2O_c -> Formate + 2,5-Diamino-6-hydroxy-4-(5'-phosphoribosylamino)pyrimidine + Pyrophosphate_c in the cytosol. riboflavin biosynthesis protein, putative (EC 3.5.4.25), encoded by RIBA2 [AT2G22450] or RIBA3 [AT5G59750].
- 2,5-Diamino-6-hydroxy-4-(5'-phosphoribosylamino)pyrimidine + H2O_c -> 5-Amino-6-(5'-phosphoribosylamino)uracil + NH3_c in the cytosol. cytidine/deoxycytidylate deaminase family protein (EC 1.1.1.193), encoded by PHS1 [AT3G47390] or PyrD [AT4G20960].
- 5-Amino-6-(5'-phosphoribosylamino)uracil + NADPH + H+_c -> 5-Amino-6-(5'-phosphoribitylamino)uracil + NADP+ in the cytosol. cytidine/deoxycytidylate deaminase family protein (EC 1.1.1.193), encoded by PHS1 [AT3G47390] or PyrD [AT4G20960].
- NAD+ + H2O_c -> AMP_c + Nicotinamide D-ribonucleotide in the cytosol. NAD+ phosphohydrolase (EC 3.1.4.1, 3.6.1.9), no gene assigned.

Genes: AT2G20690, RIBA2, RIBA3, PAP3, FMN/FHY, PHS1, PyrD, COS1

Subsystem: Riboflavin metabolism